Regulator: RAB22A
Type: protein
Organism: Homo sapiens
Identifier: Q9UL26
Protein name: Ras-related protein Rab-22A

Targets:
RAB22A is a component of Early Endosome (complex). PMID 19924646
RAB22A up-regulates the activity of BLOC-2 (complex) by relocalization. PMID 30404817